Organism: Xanthomonas oryzae pv. oryzae (strain PXO99A)

Sub-pathway: D-glyceraldehyde 3-phosphate and pyruvate from D-galactonate
Step 1 of 3: D-galactonate dehydratase, gene dgoD (PXO_00121), UniProt B2SV55, EC 4.2.1.6
  D-galactonate = 2-dehydro-3-deoxy-D-galactonate + H2O [RHEA:18649]
  Cofactors: Mg(2+)
  Evidence for the pathway: by sequence model

Pathway: D-galactonate degradation (carbohydrate acid metabolism) in Xanthomonas oryzae pv. oryzae (strain PXO99A).
